The Vitamin D Receptor: A Tumor Suppressor in Skin
The Vitamin D Receptor: A Tumor Suppressor in Skin. Daniel David Bikle, et al. Discov Med. ;11(56):7-17. PMC4113511, F1

In the absence of Shh, Ptch 1 suppresses signaling by smoothened (Smoh). Binding of Shh to Ptch 1 relieves this inhibition. Activation of Smoh leads to the activation and translocation of transcription factors of the Gli family into the nucleus, with subsequent changes in gene expression.

Automatic matches of the figure's words to Homo sapiens gene names (unchecked): SMO, SHH, PTCH1, GLI1
